EFEMP1
Organism: Homo sapiens
Protein name: EGF-containing fibulin-like extracellular matrix protein 1

Receptors in cell-cell communication lists:
- EGFR (Epidermal growth factor receptor): listed by Baccin 2019 (via LIANA), CellTalkDB, Cellinker (via LIANA), ConnectomeDB2025, EMBRACE (via LIANA), ICELLNET v2, LIANA consensus, LRdb, NicheNet v2, OmniPath ligrecextra, Ramilowski 2015, connectomeDB2020, iTALK; Growth factor: EGFR family; secreted ligand; literature supported; PMID 19804359
- VTN (Vitronectin): listed by NicheNet v1; predicted